Organism: Schizosaccharomyces pombe
Source: Gene Ontology annotations (PomBase)

Repressed targets (1):
- sst2 (SPAC19B12.10), AMSH-like ubiquitin-specific protease: target of enzyme inhibitor activity, physical interaction, PMID 24787148

Protein: ubi4
Regulator gene: SPBC337.08c, ubiquitin
